A compound

[Properties]
* Formula: C22H23N5O3
* Exact mass: 405.1801
* Mol weight: 405.45

[Reactions]
* Roquefortine C + [Reduced NADPH---hemoprotein reductase] + Oxygen <=> this compound + [Oxidized NADPH---hemoprotein reductase] + H2O (R12444, EC 1.14.14.-)
* this compound + [Reduced NADPH---hemoprotein reductase] + Oxygen <=> Roquefortine L + [Oxidized NADPH---hemoprotein reductase] + 2 H2O (R12445, EC 1.14.14.-)
* this compound + S-Adenosyl-L-methionine <=> Roquefortine F + S-Adenosyl-L-homocysteine (R12447, EC 2.1.1.-)

[Pathways]
* Staurosporine biosynthesis (map00404)
* Biosynthesis of secondary metabolites (map01110)

Name of this compound: N1-Hydroxy-roquefortine C
KEGG compound C22169

[Cross-references]
* PubChem: 405226360
* ChEBI: 181953
